(2Z,6Z,10Z,14Z,18Z,22E)-heptaprenyl diphosphate (cpd23177) in ModelSEED biochemistry

formula C35H58O7P2, charge -2, mass 654.0; SMILES CC(C)=CCC/C(C)=C/CC/C(C)=C\CC/C(C)=C\CC/C(C)=C\CC/C(C)=C\CC/C(C)=C\COP(=O)([O-])OP(=O)([O-])O; InChIKey LSJLEXWXRKTZAJ-ZFRXZGPUSA-L

Synonyms: omega, mono-E, poly-Z-heptaprenyl diphosphate; omega, mono-trans, poly-cis-heptaprenyl diphosphate

MetaCyc CPD-11981

Formed in:
- Isopentenyldiphosphate + (2Z,6Z,10Z,14Z,18E)-hexaprenyl diphosphate => PPi + (2Z,6Z,10Z,14Z,18Z,22E)-heptaprenyl diphosphate (rxn21318, EC 2.5.1.-)
Consumed in:
- Isopentenyldiphosphate + (2Z,6Z,10Z,14Z,18Z,22E)-heptaprenyl diphosphate => PPi + (2Z,6Z,10Z,14Z,18Z,22Z,26E)-octaprenyl diphosphate (rxn21319, EC 2.5.1.-)